Organism: Methylobacillus flagellatus (strain ATCC 51484 / DSM 6875 / VKM B-1610 / KT)

Sub-pathway: dUMP from dCTP (dUTP route)
Step 2 of 2: Deoxyuridine 5'-triphosphate nucleotidohydrolase, gene dut (Mfla_0313), UniProt Q1H4K3, EC 3.6.1.23
  dUTP + H2O = dUMP + diphosphate + H(+) [RHEA:10248]
  Cofactors: Mg(2+)
  Function: This enzyme is involved in nucleotide metabolism: it produces dUMP, the immediate precursor of thymidine nucleotides and it decreases the intracellular concentration of dUTP so that uracil cannot be incorporated into DNA.
  Evidence for the pathway: by sequence model

Pathway: dUMP biosynthesis (pyrimidine metabolism) in Methylobacillus flagellatus (strain ATCC 51484 / DSM 6875 / VKM B-1610 / KT).
